Organism: Homo sapiens

Complexes listed under this subunit:
- [this subunit] x3 [PDB; PDB:2xrf, PDB:3p0e]

Subunit: UPP2